sodium metabisulfite
Sus scrofa, Comparative Toxicogenomics Database, MeSH C005200

Interactions in context:
- sodium metabisulfite inhibits the reaction [deoxynivalenol results in increased expression of CXCL8 mRNA] (PMID 33817499)
- sodium metabisulfite inhibits the reaction [deoxynivalenol results in increased expression of IL6 mRNA] (PMID 33817499)

Effects on cell and tissue processes:
- sodium metabisulfite inhibits the reaction [deoxynivalenol results in increased positive regulation of cell death], in Intestines, Epithelial Cells, Cell Line (PMID 33817499)
- sodium metabisulfite inhibits the reaction [deoxynivalenol affects regulation of establishment of endothelial barrier], in Intestines, Epithelial Cells, Cell Line (PMID 33817499)
